Pathway: glycogen biosynthesis
Organism: Bos taurus (Bovine)

Class: Glycan biosynthesis

Member: Glycogen [starch] synthase, muscle, gene GYS1, UniProt A7MB78, EC 2.4.1.11
  [(1->4)-alpha-D-glucosyl](n) + UDP-alpha-D-glucose => [(1->4)-alpha-D-glucosyl](n+1) + UDP + H(+) [RHEA:18549]
  Regulation: Allosteric activation by glucose-6-phosphate. Phosphorylation reduces the activity towards UDP-glucose. When in the non-phosphorylated state, glycogen synthase does not require glucose-6-phosphate as an allosteric activator; when phosphorylated it does (By similarity).
  Function: Glycogen synthase participates in the glycogen biosynthetic process along with glycogenin and glycogen branching enzyme. Extends the primer composed of a few glucose units formed by glycogenin by adding new glucose units to it. In this context, glycogen synthase transfers the glycosyl residue from UDP-Glc to the non-reducing end of alpha-1,4-glucan.
  Evidence for the pathway: by similarity
Member: UTP--glucose-1-phosphate uridylyltransferase, gene UGP2, UniProt Q07130, EC 2.7.7.9
  alpha-D-glucose 1-phosphate + UTP + H(+) => UDP-alpha-D-glucose + diphosphate [RHEA:19889]
  Location: Cytoplasm
  Function: UTP--glucose-1-phosphate uridylyltransferase catalyzing the conversion of glucose-1-phosphate into UDP-glucose, a crucial precursor for the production of glycogen.
  Evidence for the pathway: by similarity
